Tetryzoline
KEGG drug group DG01030
Also called: Tetrahydrozoline

[Class]
- Cardiovascular agent
- DG01456  Adrenergic receptor agonist
- DG01450  alpha-Adrenergic receptor agonist
- DG01448  alpha1-Adrenergic receptor agonist

[Members]
- D08578  Tetryzoline (INN)
- D00756  Tetrahydrozoline nitrate (JAN)
- D01023  Tetrahydrozoline hydrochloride (JAN/USP)

[Comment]
- ATC code: R01AA06 R01AB03 S01GA02
